Organism: Homo sapiens
Assembly: Heterohexamer

Components:
- CLTA (Clathrin light chain A, UniProt P09496), 2 copies
- CLTB (Clathrin light chain B, UniProt P09497), 2 copies
- CLTC (Clathrin heavy chain 1, UniProt Q00610), 3 copies

Evidence: biological system reconstruction evidence based on orthology evidence used in manual assertion (ECO:0005544)
References: PMID 34970544, PMID 36759616, PMID 30975920, PMID 32907943

Complex: Clathrin, endocytosis-mediating complex, CLTA-CLTB mixed lattice variant
Complex Portal accession: CPX-26726
Also called: CLTA-CLTB-CLTCL2 complex; CLTA-CLTB-CLH17 complex

Building block of the polyhedral coat of coated pits and vesicles, forming a polymeric mechanical scaffold on the vesicle surface. Endocytosis-mediating complex; involved in the intracellular trafficking of a wide range of cargo, clathrin is a major route for internalization of many membrane lipids and proteins. Clathrin is also involved in various cellular and biological processes such as chromosomal segregation during mitosis and organelle biogenesis. While clathrin's heavy chain is well-conserved, light-chain specificity is said to be both tissue and specific-specific, and there is some suggestion that lattices formed from mixtures of clathrin with CLTA (CPX-26707) and CLTB (CPX-26710) have different assembly properties and are more efficient in membrane deformation compared to lattices with only one type of neuronal light chain.

Properties: Clathrin’s light and heavy chains interact to form a "fidget-spinner like" triskelion composed of three highly extended subunits that radiate from a central hub. The N-terminus of the heavy chain is located in the terminal domain, while the C-terminus lies at the vertex. The heavy chain's terminal domain is a seven-blade beta-propeller, connected to a linker formed of alpha-helical zig-zag. The proximal segment is largely formed of the clathrin heavy-chain repeat (CHCR) larger repeating motif of about 145 amino acids or five alpha-helical zigzags. A clathrin “leg” is approximately 500 angstroms long and, with the exception of a globular element at the N-terminus of the heavy chain, it is uniform in thickness. The leg's characteristic curl consists of a proximal segment, a knee, a distal segment, an ankle, a linker, and a terminal domain. Triskelions assemble into a coat in which the legs interdigitate to create a lattice of open hexagonal and pentagonal faces in a range of designs. Clathrin assemblies include mini-coats with tetrahedral symmetry, hexagonal barrels with D6 symmetry, and footballs with icosahedral symmetry.

Gene Ontology: clathrin complex (GO:0071439); clathrin coat assembly (GO:0048268); clathrin coat disassembly (GO:0072318); clathrin-dependent endocytosis (GO:0072583)